Organism: Homo sapiens
EC: 3.6.5.2
Location: Cell membrane; Lipid-anchor; Lipid-anchor; Melanosome; Cytoplasmic side; Early endosome membrane
General function: Involved in GTP binding
Specific function: Protein transport. Probably involved in vesicular traffic
Domains: Ras (PF00071)

## Associated metabolites
Guanosine triphosphate; Guanosine diphosphate; Guanosine monophosphate

## Gene Ontology
Function: nucleotide binding; gtp binding; guanyl ribonucleotide binding; guanyl nucleotide binding; purine nucleotide binding; binding
Process: establishment of localization; transport; protein transport; signal transduction; regulation of cellular process; regulation of biological process; biological regulation; intracellular signal transduction; small gtpase mediated signal transduction

## References
PMID 14702039, PMID 15489334, PMID 17081065, PMID 17974005, PMID 10491193, PMID 1541686, PMID 11733506

Protein: Ras-related protein Rab-5B (gene RAB5B, UniProt P61020, HMDBP08511, locus 12q13)